A compound

[Properties]
  Formula: C5H8O2
  Exact mass: 100.0524
  Mol weight: 100.12

[Reactions]
  Irinotecan + 2 [Reduced NADPH---hemoprotein reductase] + 2 Oxygen <=> NPC + this compound + 2 [Oxidized NADPH---hemoprotein reductase] + 2 H2O (R08257, EC 1.14.14.-)

This compound is Glutaral.
KEGG compound C12518
Also called: 1,5-Pentanedial; Glutaraldehyde

[Comment]
  Same as: D01120

[Cross-references]
  CAS: 111-30-8
  PubChem: 582908
  PDB-CCD: PTD[PDBj]
  NIKKAJI: J2.454F
